MNXR184958: reaction in the MetaNetX namespace

Reaction: S-adenosyl-L-homocysteine (MNXM1102167) + H(+) (MNXM1) + CPD-18579 (MNXM744392) = S-adenosyl-L-methionine (MNXM1363767) + CPD-18684 (MNXM744278)
Mass and charge balanced.
Compounds:
- S-adenosyl-L-homocysteine (MNXM1102167; chebi:57856), C14H20N6O5S, charge 0, SMILES NC1=NC=NC2=C1N=CN2[C@@H]1O[C@H](CSCC[C@H]([NH3+])C(=O)[O-])[C@@H](O)[C@H]1O
- H(+) (MNXM1; mnx:PROTON), H, charge 1, SMILES [H+]
- CPD-18579 (MNXM744392; seedM:cpd37254), C101H181O18*6, charge 0, SMILES [*]CCCCCCCCCCCCC[C@@H]([*])C[C@@H](C)C[C@@H](C)C[C@@H](C)C(=O)O[C@H](CCCCCCCCCCCCC[*]C1=CC=C(O[C@@H]2O[C@@H](C)[C@H](O)[C@@H](O[C@@H]3O[C@@H](C)[C@H](O)[C@@H](O[C@@H]4O[C@@H](C)[C@@H](OC)[C@@H](OC)[C@@H]4OC)[C@H]3O)[C@H]2OC)C=C1)C[C@@H](CCCC[C@H](C)[C@@H](C[*])OC)OC(=O)[C@H](C)C[C@H](C)C[C@H](C)C[C@H]([*])CCCCCCCCCCCCC[*]
- S-adenosyl-L-methionine (MNXM1363767; chebi:59789), C15H23N6O5S, charge 1, SMILES C[S+](CC[C@H]([NH3+])C(=O)[O-])C[C@H]1O[C@@H](N2C=NC3=C2N=CN=C3N)[C@H](O)[C@@H]1O
- CPD-18684 (MNXM744278; seedM:cpd36667), C100H179O18*6, charge 0, SMILES [*]CCCCCCCCCCCCC[C@@H]([*])C[C@@H](C)C[C@@H](C)C[C@@H](C)C(=O)O[C@H](CCCCCCCCCCCCC[*]C1=CC=C(O[C@@H]2O[C@@H](C)[C@H](O)[C@@H](O[C@@H]3O[C@@H](C)[C@H](O)[C@@H](O[C@@H]4O[C@@H](C)[C@@H](OC)[C@@H](O)[C@@H]4OC)[C@H]3O)[C@H]2OC)C=C1)C[C@@H](CCCC[C@H](C)[C@@H](C[*])OC)OC(=O)[C@H](C)C[C@H](C)C[C@H](C)C[C@H]([*])CCCCCCCCCCCCC[*]
EC numbers: 2.1.1.M16

The same reaction in each source database:
- ModelSEED rxn43093: S-Adenosyl-L-methionine + CPD-18684 = S-Adenosyl-homocysteine + H+ + CPD-18579
